Pathway figure: Interferon alpha production by the MAGUK-family protein CASK under H5N1 infection
Paper: Regulation of interferon alpha production by the MAGUK-family protein CASK under H5N1 infection. Jing-Ying Huang, et al. Front Immunol. 2024;15(NA). PMC11754051, F7
Text mining of the figure suggests these Homo sapiens genes: IRF7, CASK, HCK, CDK5, CCT4, TNK1, TAF15, STIP1, HLA-DRB1

Caption: Phosphorylated CASK enters nucleus and forms a complex to facilitate CRM1-mediated Ifna mRNP export during H5N1 infection When the H5N1 virus infects macrophages, PKR senses the 5’ tri-phosphate group of the viral genomic RNA, activating a signaling pathway that induces the expression of IFN-α. PKR activity is crucial for the transcriptional activation of Ifna, as treatment with a PKR inhibitor suppresses both CASK and IFN-α expression. During H5N1 infection, the expression and activity of HCK are upregulated, positively correlating with CDK5-mediated phosphorylation of CASK at S395. The S395-phosphorylated CASK translocates to the nucleus, where it forms a complex with STIP1, CCT4, and TNK1, as confirmed by IP-LC-MS/MS analysis. This CASK complex is recruited to the Ifna promoters through CCT4’s interaction with IRF7. Additionally, the complex associates with nascent Ifna mRNA via secondary interactions with HNRNPs and facilitates CRM1 recruitment to the transcript, enabling CRM1-mediated nuclear export. This Ifna mRNA-coupled CASK complex may counteract the competitive binding of influenza vRNP to CRM1, thereby supporting efficient nuclear export of Ifna mRNA
